Text mining of the figure suggests these Homo sapiens genes: MEN1, MAPK13, RAF1, KRAS, RASSF1, MAPK14, MAPK1, MAPK11, MAPK3, MAPK9, MAPK10, ARAF, MAPK12, MAPK8, BRAF

Caption: (A) Representation of typical cells in which K-RAS and its two downstream arms are not activated. (B) In most tissues, including pancreatic cancer cells, activation of K-RAS results in activation of downstream targets, including the RAF/MAPK pathway, which generally drives proliferation, and the tumor-suppressor family of RASSF proteins. K-RAS activates both pathways, but the mitogenic balance swings in favor of proliferation, as occurs in pancreatic adenocarcinoma. (C) In contrast, in pancreatic endocrine β cells, K-RAS activation drives both pathways, but the mitogenic RAF/MAPK arm is inhibited by the downstream tumor suppressor menin; therefore, the proliferation-inhibiting RASSF arm tips the balance in favor of inhibition of proliferation. (D) In menin-deficient β cells, the balance swings back in favor of proliferation. For a more detailed biochemical schematic, see Figure 5J in Chamberlain et al. (). This paradigm appears to apply to other endocrine cells such as pituitary and parathyroid cells.
Paper: “RAS”ling β cells to proliferate for diabetes: why do we need MEN?. Adolfo García-Ocaña, et al. J Clin Invest. 2014 Sep 2;124(9):3698-3700. PMC4151204, F1
Pathway figure: “RAS”ling B cells to proliferate for diabetes: why do we need MEN?
